Hypothetic pathogenesis of OPLL
The Pathogenesis of Ossification of the Posterior Longitudinal Ligament. Liang Yan, et al. Aging Dis. 2017 Oct;8(5):570-582. PMC5614322, F2

Many pathological alterations, including mechanical stress, inflammatory response, transcriptional and pathway negative regulations, and genetic mutations, can cause activation of BMP and TGF-β signaling. As a result, Smads/Smad4 and MAPK are upregulated and transcriptions of Sox9, Runx2 and Osterix are increased, which modulates the differentiation and proliferation of MSCs, osteoblasts and chondrocytes and ultimately causes OPLL formation and advancement.

Text mining of the figure suggests these Homo sapiens genes: SOX9, RUNX2, OPLL, MSC
